PPP6R3: innate immunity interactions
Curated in InnateDB. Organism: Homo sapiens.

GRK5 physically associates with SAPS3 (physical association). pull down, epithelial cell, breast adenocarcinoma cell line, PMID 22952844